MIBiG BGC0002548: bananamide F, bananamide D, bananamide G, bananamide E

Organism: Pseudomonas sp. (NCBI taxon 306)
Biosynthetic class: NRPS, Type I
Locus: MN480426.1, positions 1-34614
Annotation: completeness unknown, quality questionable.

Compounds
- bananamide F: SMILES CCCCCCCC(O)CC(=O)NC(CC(C)C)C(=O)NC(CC(=O)O)C(=O)NC1C(=O)NC(CC(C)C)C(=O)NC(CC(C)C)C(=O)NC(CO)C(=O)NC(CC(C)C)C(=O)NC(C(C)CC)C(=O)OC1C; bioactivity: antifungal at 10.0 micromolar, antioomycete at 10.0 micromolar; database ids npatlas:NPA026208
- bananamide D: SMILES CCCCCCC/C=C\C(O)CC(=O)NC(CC(C)C)C(=O)NC(CC(=O)O)C(=O)NC1C(=O)NC(CC(C)C)C(=O)NC(CC(C)C)C(=O)NC(CO)C(=O)NC(CC(C)C)C(=O)NC(C(C)CC)C(=O)OC1C; bioactivity: antifungal at 25.0 micromolar, antioomycete at 10.0 micromolar; database ids npatlas:NPA026209
- bananamide G: SMILES CCCCCCC/C=C\C(O)CC(=O)NC(CC(C)C)C(=O)NC(CC(=O)O)C(=O)NC1C(=O)NC(CC(C)C)C(=O)NC(CC(C)C)C(=O)NC(CO)C(=O)NC(CC(C)C)C(=O)NC(C(C)C)C(=O)OC1C; bioactivity: antifungal at 10.0 micromolar, antioomycete at 10.0 micromolar; database ids npatlas:NPA026210
- bananamide E: SMILES CCCCCCCCCC(O)CC(=O)NC(CC(C)C)C(=O)NC(CC(=O)O)C(=O)NC1C(=O)NC(CC(C)C)C(=O)NC(CC(C)C)C(=O)NC(CO)C(=O)NC(CC(C)C)C(=O)NC(C(C)CC)C(=O)OC1C; bioactivity: antifungal at 25.0 micromolar, antioomycete at 10.0 micromolar; database ids npatlas:NPA026211

Genes, in cluster order
- banT (QGQ63516.1; 475 aa, - strand): outer membrane lipoprotein CmeC. predicted role: transport
- banR1 (QGQ63517.1; 264 aa, - strand): LuxR family transcriptional regulator
- banA (QGQ63518.1; 2136 aa, + strand): nonribosomal peptide synthetase modules A. predicted role: biosynthetic; domain order Condensation_Starter - AMP-binding - PCP - Condensation_Dual - AMP-binding - PCP
- banB (QGQ63519.1; 4341 aa, + strand): nonribosomal peptide synthetase modules B. predicted role: biosynthetic; domain order Condensation_Dual - AMP-binding - PCP - Condensation_Dual - AMP-binding - PCP - Condensation_Dual - AMP-binding - PCP - Condensation_Dual - AMP-binding - PCP
- banC (QGQ63520.1; 2766 aa, + strand): nonribosomal peptide synthetase modules C. predicted role: biosynthetic; domain order Condensation_Dual - AMP-binding - PCP - Condensation_LCL - AMP-binding - PCP - Thioesterase - Thioesterase
- banD (QGQ63521.1; 382 aa, + strand): macrolide-specific efflux protein MacA. predicted role: transport
- banE (QGQ63522.1; 652 aa, + strand): permease protein MacB. predicted role: transport
- banR2 (QGQ63523.1; 254 aa, - strand): LuxR family transcriptional regulator

References: PMID 31744250, doi:10.3390/molecules24224170